Marine Neurotoxins’ Effects on Environmental and Human Health: An OMICS Overview
Marine Neurotoxins’ Effects on Environmental and Human Health: An OMICS Overview. Sophie Guillotin, et al. Mar Drugs. 2022 Jan;20(1):18. PMC8778346, F3

Signaling pathways involved after neurotoxin exposure. For each pathway, we associated it with the toxins and models described in the study.
